Pathway figure: Stress-Immune-Growth Interactions: Cortisol Modulates Suppressors of Cytokine Signaling and JAK/STAT Pathway in Rainbow Trout Liver
Paper: Stress-Immune-Growth Interactions: Cortisol Modulates Suppressors of Cytokine Signaling and JAK/STAT Pathway in Rainbow Trout Liver. Anju M. Philip, et al. PLoS One. 2015;10(6):e0129299. PMC4470514, Fig 7
Automatic matches of the figure's words to Homo sapiens gene names (unchecked): JAK2, IRF6, STAT5B, STAT1, TYK2, STAT2, STAT5A, IL6, JAK1, STAT6, CISH, STAT4, IGF1, JAK3, STAT3

Caption: Stressed levels of cortisol elevate SOCS transcript levels and reduce GH signaling and the corresponding IGF-1 expression in rainbow trout liver by preventing STAT5 phosphorylation and decreasing total JAK2 protein expression. The cortisol-induced upregulation of SOCS may be playing a role in the suppression of LPS-induced IL-6 expression (a cytokine signaling through the JAK/STAT pathway). Immune challenge with LPS may indirectly inhibit GH signaling by elevating plasma cortisol levels or directly inhibit GH signaling and the corresponding IGF-1 expression by downregulating growth hormone receptors 1 and 2 and by preventing STAT5 phosphorylation.
